RALGAPA1 (Homo sapiens): relations recorded in Comparative Toxicogenomics Database
Pathway Commons computed the links between genes from records about chemicals. Many just mean that two genes share a chemical or a treatment in the cited papers.

RALGAPA1 has its state changed by AQP7 [PMID 11972053, 32406909]; AQP9 [PMID 11972053, 19341753, 32406909]; AS3MT [PMID 28537708, 32406909]; CTSL [PMID 23968587, 32406909]; GSTO1 [PMID 16930657, 32406909]; PNP [PMID 12928150, 19248796, 32406909]; SLCO1B1 [PMID 16479312, 32406909].
RALGAPA1 is affected by Aflatoxin B2 alpha [PMID 30157460]; Arsenic Trioxide [PMID 20458559]; FR900359 [PMID 37730182]; Mercury [PMID 19937285]; N(alpha)-methyl-L-tryptophan [PMID 31054353]; Resveratrol [PMID 23557933]; aristolochic acid A [PMID 33212167]; arsenite(3-) [PMID 32406909]; benzo[a]pyrene [PMID 20064835, 27901495]; benzo[a]pyrene diol epoxide I [PMID 19150397]; caffeine [PMID 35688186]; copper(II) chloride [PMID 17211630]; copper(II) sulfate [PMID 19549813]; coumarin [PMID 35688186]; coumestrol [PMID 19167446]; cyclosporin A [PMID 25562108]; folic acid [PMID 21867686]; hydrogen peroxide [PMID 21179406]; methyl methanesulfonate [PMID 23649840]; paracetamol [PMID 25704631, 33387578]; perfluorooctane-1-sulfonic acid [PMID 27153767]; urethane [PMID 28818685]; valproic acid [PMID 17963808, 25979313, 28001369, 29154799].
RALGAPA1 is in a complex with G3BP1.